Pathway: biotin biosynthesis
Organism: Pseudomonas entomophila (strain DSM 28517 / CCUG 61470 / CECT 7985 / L48)

Class: Cofactor biosynthesis

Member: 8-amino-7-oxononanoate synthase, gene bioF (PSEEN5120), UniProt Q1I3N7, EC 2.3.1.47
  6-carboxyhexanoyl-[ACP] + L-alanine + H(+) = (8S)-8-amino-7-oxononanoate + holo-[ACP] + CO2 [RHEA:42288]
  Cofactors: pyridoxal 5'-phosphate
  Evidence for the pathway: by sequence model

Sub-pathway: biotin from 7,8-diaminononanoate
Step 2 of 2: Biotin synthase, gene bioB (PSEEN5121), UniProt Q1I3N6, EC 2.8.1.6
  (4R,5S)-dethiobiotin + (sulfur carrier)-SH + 2 reduced [2Fe-2S]-[ferredoxin] + 2 S-adenosyl-L-methionine = (sulfur carrier)-H + biotin + 2 5'-deoxyadenosine + 2 L-methionine + 2 oxidized [2Fe-2S]-[ferredoxin] [RHEA:22060]
  Cofactors: [4Fe-4S] cluster, [2Fe-2S] cluster
  Evidence for the pathway: by sequence model
